Subunit: DAGLB
Organism: Homo sapiens

Complexes listed under this subunit:
1. 2arachidonoylglycerol_byDAGLB: DAGLB [CellChatDB, CellPhoneDB]